aroclor 1260
Homo sapiens, Comparative Toxicogenomics Database, MeSH C026987

Aroclor 1260 results in increased expression of mRNA:
- MIR126, MIR140, MIR146A, MIR15A, MIR181A1, MIR192, MIR193A, MIR21, MIR22, MIR221, MIR222, MIR224, MIR29C, MIR30E, MIR31, MIR34A, MIR362, MIR452 (PMID 27288564)
- CYP2B6 (PMID 24812009)

Aroclor 1260 results in decreased expression of mRNA:
- MIR194-2, MIR19A, MIR365A, MIR572 (PMID 27288564)

Aroclor 1260 results in increased activity of protein:
- AHR, NR1I2 (PMID 24812009)

Aroclor 1260 results in increased activity of protein alternative form:
- NR1I3 (PMID 24812009)

Aroclor 1260 results in decreased activity of protein:
- SLC18A2 (PMID 33378168)

Interactions in context:
- [aroclor 1260 co-treated with Chlorodiphenyl (54% Chlorine) co-treated with 2,4,4'-trichlorobiphenyl co-treated with 2,4,2',4'-tetrachlorobiphenyl co-treated with 3,4,5,3',4'-pentachlorobiphenyl co-treated with 3,4,3',4'-tetrachlorobiphenyl] inhibits the reaction [Dihydrotestosterone results in increased expression of AR mRNA] (PMID 21295777)
- aroclor 1260 inhibits the reaction [6-(4-chlorophenyl)imidazo(2,1-b)(1,3)thiazole-5-carbaldehyde O-(3,4-dichlorobenzyl)oxime results in increased activity of NR1I3 protein alternative form] (PMID 24812009)
- aroclor 1260 inhibits the reaction [Nafenopin results in increased activity of PPARA protein] (PMID 24812009)
